Thiopental
Canis lupus familiaris, Comparative Toxicogenomics Database, MeSH D013874

Effects on cell and tissue processes:
- Saponins promotes the reaction [Thiopental results in increased vasoconstriction], in Mesenteric Arteries (PMID 3463562)
- Thiopental results in increased vasoconstriction, in Mesenteric Arteries (PMID 3463562)
